D-ribose degradation in Proteus mirabilis (strain HI4320)

Class: Carbohydrate metabolism

Sub-pathway: D-ribose 5-phosphate from beta-D-ribopyranose
Step 1 of 2: D-ribose pyranase, gene rbsD (PMI0093), UniProt B4EU30, EC 5.4.99.62
  beta-D-ribopyranose = beta-D-ribofuranose [RHEA:25432]
  Location: Cytoplasm
  Function: Catalyzes the interconversion of beta-pyran and beta-furan forms of D-ribose.
  Evidence for the pathway: by sequence model
